Candidate Homo sapiens genes, from OCR of the figure and alias matching: TREH

Caption: The potential pathway of trehalose synthesis in insects and other invertebrate animals. Trehalose are mainly synthesized by the pathway of TPS and TPP in many kind of invertebrates, but it also be synthesis by TPS only in some species from Insecta and Crustacean. (TPS, Trehalose-6-phosphate synthase; TPP, Trehalose-6-phophate phosphatase; TRE, Trehalase).
Paper: Invertebrate Trehalose-6-Phosphate Synthase Gene: Genetic Architecture, Biochemistry, Physiological Function, and Potential Applications. Bin Tang, et al. Front Physiol. 2018;9:30. PMC5797772, F2
Pathway figure: The potential pathway of trehalose synthesis in insects and other invertebrate animals
